arsenate detoxification IV (mycothiol)

Organisms with evidence: Corynebacterium glutamicum
Source: MetaCyc

Identifier: PWY-6421
Synonyms: arsenate reduction (mycothiol)
Pathway class: Arsenate Detoxification
Expected taxonomic range: Bacteria
Key reactions: arsenate-mycothiol transferase
References: PMID 15276412, 518594, 367316, 6750413, 19286650, 12505313

Summary:
General Background

While the jury is still out about whether Napoleon Bonaparte died of arsenic poisoning or cancer [PMID 367316, 6750413], it is agreed by all that arsenic is a potent toxicant. Indeed, the results of exposure to high arsenic concentration in drinking water in West Bengal, India, and Bangladesh are considered by some to be the worst public health disaster in recent history [PMID 15276412]. The form of arsenic influences the type and severity of toxicity. Arsenate (AsV) is a structural analog of phosphate, and inhibits phosphorylation processes. For example, ADP-arsenate spontaneously hydrolyzes, resulting in uncoupling of oxidative phosphorylation [PMID 518594], while arsenite (AsIII) has a very high affinity for thiol groups, and thus binds to and inhibits many key enzymes that have thiol groups in their active sites. In addition, inorganic arsenic is a potent carcinogen [PMID 12505313].

Arsenate enters the cell via the phosphate transport systems, such as the Escherichia coli calcium hydrogenphosphate:H+ symporter [multifunctional] and Pst systems. Both prokaryotes and eukaryotes reduce intracellular arsenate to arsenite. However, while prokaryotes can pump arsenite out of the cell by using a dedicated pump (see arsenate detoxification II (glutaredoxin)), multicellular organisms require other means of getting rid of the metal. Certain mammals, including humans, continue by methylating the arsenite to several methylated forms that are excreted from the organism in the urine.

About This Pathway

Many organisms detoxify arsenate using a glutaredoxin-dependent arsenate reductase (see arsenate detoxification I (glutaredoxin)). The bacterium Corynebacterium glutamicum does not possess glutaredoxin, and instead employs mycothiol and mycoredoxin for the purpose of arsenate detoxification [PMID 19286650]. It has been shown that mycothiol can reduce arsenate to arsenite on its own. However, the reaction is greatly accelerated in the presence of arsenate reductase proteins and mycoredoxin. The entire process has been reconstituted in vitro and a model has been proposed.

Two arsenate reductase enzymes, encoded by arsC1 and arsC2, catalyze the formation of a mycothiol-arsenate conjugate. A thiolate at the active site of the enzyme activates arsenate, facilitating its transfer to mycothiol. Mycoredoxin reduces the thiol-arseno bond of the conjugate and forms arsenite and a mycothiol-mycoredoxin mixed disulfide. Finally, a second glutathiol molecule releases the mycoredoxin, forming mycothione. The later is restored to mycothiol by the action of mycothione reductase [PMID 19286650].

Steps:
1. arsenate + mycothiol => mycothiol-arsenate conjugate + H2O (EC 2.8.4.2; RXN-11187)
   enzyme: mycothiol-arsenate ligase [Corynebacterium glutamicum], encoded by arsC1 (Q8NTP4), arsC2 (Cgl1510)
2. mycothiol-arsenate conjugate + a [mycoredoxin]-L-cysteine + 2 H+ => a [mycoredoxin] mycothiolyl-S-S-L-cysteine disulfide + arsenous acid (EC 1.20.4.3; RXN-11189)
   enzyme: mycothiol-arsenate conjugate:mycoredoxin mycothiolyl transferase [Corynebacterium glutamicum], encoded by mrx1 (cg0964)
3. ATP + arsenous acid + H2O => ADP + arsenous acid [out] + phosphate + H+ (EC 7.3.2.7; 3.6.3.16-RXN)
   enzyme: Tolc-MacAB ABC-type transporter, gene not recorded

Genes (3): arsC1, arsC2, mrx1
